Vasopressin signaling network
Systems biology in physiology: the vasopressin signaling network in kidney. Mark A. Knepper. Am J Physiol Cell Physiol. 2012 Dec 1;303(11):C1115-C1124. PMC3530773, F3

Vasopressin signaling network. Constructed from data reported by Hoffert et al. (). Colored nodes represent proteins that contain phosphorylation sites that are changed in abundance in response to exposure of suspensions of rat inner medullary collecting ducts (IMCDs) to the vasopressin analog dDAVP: red nodes, increased phosphorylation; green nodes, decreased phosphorylation. Proteins represented by individual nodes are designated by official gene symbols. User can obtain full protein annotation for each by going to http://www.ncbi.nlm.nih.gov/protein and inserting the gene symbol. Series of four small boxes show direction of responses at 0.5, 2, 5, and 15 min following dDAVP addition (red, up; green, down; yellow, no change). Edges are drawn based on ad hoc manual curation (see text). Background highlight shows individual modules: blue, canonical vasopressin pathway; yellow, calcium-dependent vasopressin signaling; green, Wnt signaling; pink, MAP kinase signaling; turquoise, apoptosis.

Automatic matches of the figure's words to Homo sapiens gene names (unchecked): RYR1, GNAS, CAMK2A, PAK2, BAD, MINK1, TP53BP2, PHKB, LRRFIP2, MAPK14, ASB4
Automatic matches of the figure's words to Mus musculus gene names (unchecked): Ryr1, Gnas, Camk2a, Pak2, ras, Bad, Mink1, Phkb, Lrrfip2, Mapk14, Asb4
